Receptor: Gria2
Organism: Mus musculus
Protein name: Glutamate receptor 2

Ligands in cell-cell communication lists:
1. Glu (made or released through Gls+Slc17a6+Slc17a7+Slc17a8): listed by NeuronChatDB; Neurotransmitter
2. L-Glutamic acid: listed by MEBOCOST; metabolite receptor; PMID 30695556, 19166514, 26047211, 25411160
3. Prrt1 (Proline-rich transmembrane protein 1): listed by ConnectomeDB2025; PMID 34408636
4. Ptprf (Receptor-type tyrosine-protein phosphatase F): listed by NicheNet v1; predicted
5. Slc17a6+Gls: listed by CellChatDB v2; Glutamate signalling; non-protein signaling; PMID 24155668, 14612154
6. Slc17a6+Gls2: listed by CellChatDB v2; Glutamate signalling; non-protein signaling; PMID 24155668, 14612154
7. Slc17a7+Gls: listed by CellChatDB v2; Glutamate signalling; non-protein signaling; PMID 24155668, 14612154
8. Slc17a7+Gls2: listed by CellChatDB v2; Glutamate signalling; non-protein signaling; PMID 24155668, 14612154
9. Slc17a8+Gls: listed by CellChatDB v2; Glutamate signalling; non-protein signaling; PMID 24155668, 14612154
10. Slc17a8+Gls2: listed by CellChatDB v2; Glutamate signalling; non-protein signaling; PMID 24155668, 14612154
11. Slc1a1+Gls: listed by CellChatDB v2; Glutamate signalling; non-protein signaling; PMID 24155668, 14612154
12. Slc1a1+Gls2: listed by CellChatDB v2; Glutamate signalling; non-protein signaling; PMID 24155668, 14612154
13. Slc1a2+Gls: listed by CellChatDB v2; Glutamate signalling; non-protein signaling; PMID 24155668, 14612154
14. Slc1a2+Gls2: listed by CellChatDB v2; Glutamate signalling; non-protein signaling; PMID 24155668, 14612154
15. Slc1a3+Gls: listed by CellChatDB v2; Glutamate signalling; non-protein signaling; PMID 24155668, 14612154
16. Slc1a3+Gls2: listed by CellChatDB v2; Glutamate signalling; non-protein signaling; PMID 24155668, 14612154
17. Slc1a6+Gls: listed by CellChatDB v2; Glutamate signalling; non-protein signaling; PMID 24155668, 14612154
18. Slc1a6+Gls2: listed by CellChatDB v2; Glutamate signalling; non-protein signaling; PMID 24155668, 14612154
19. Slc1a7+Gls: listed by CellChatDB v2; Glutamate signalling; non-protein signaling; PMID 24155668, 14612154
20. Slc1a7+Gls2: listed by CellChatDB v2; Glutamate signalling; non-protein signaling; PMID 24155668, 14612154